Graphical illustration of oxycodone pretreatment-mediated suppression of mitophagy in LPS-induced ALI or cell damage by regulating the HO-1 pathway
Oxycodone attenuates endotoxin-induced acute lung injury by regulating mitophagy via the HO-1 pathway. Cuicui Liu, et al. Clinics (Sao Paulo). 2025;80(NA). PMC12834071, F8

Graphical illustration of oxycodone pretreatment-mediated suppression of mitophagy in LPS-induced ALI or cell damage by regulating the HO-1 pathway. Oxycodone activated the HO-1 pathway when LPS was administered, leading to the response to induce target gene of HO-1 expression. Additionally, pretreatment with oxycodone downregulated the expressions of mitophagy markers PINK1, Parkin, and LC3Ⅱ/Ⅰ. In conclusion, oxycodone pre-treatment alleviates mitophagy in endotoxin-related ALI and cell damage, thus alleviating the inflammation and oxidative stress of lung tissue and cells, ultimately reducing cell death

Text mining of the figure suggests these Homo sapiens genes: PINK1, MFN1, MFN2
Text mining of the figure suggests these Mus musculus genes: Pink1, Mfn1, Mfn2
